# ECD (ecdysoneless cell cycle regulator)

Organism: Homo sapiens
Source: TRRUST v2
Content: regulatory links found by sentence-based text mining and checked by hand

Repressed targets (1):
- GCGR (glucagon receptor): PMID 22908259
